Curated chemical-gene interactions, Comparative Toxicogenomics Database
Organism: Rattus norvegicus

Effects on cell and tissue processes:
- the compound results in increased gamma-aminobutyric acid secretion, neurotransmission, in Cerebral Cortex (PMID 6146388)

Compound: Eosine I Bluish (MeSH D010697)
